Gluceptate sodium (USAN)
KEGG drug D04330

## Properties
Formula: C7H13O8. Na
Exact mass: 248.0508
Mol weight: 248.16

## Efficacy
Pharmaceutic aid

## Class
Gastrointestinal agent
DG01980  Calcium

## Classification
Drug groups > Gastrointestinal agent > DG01980  Calcium > DG02889  Gluceptate

## Comment
Chemical structure group: DG02889

## Cross-references
CAS: 13007-85-7
PubChem: 47206252
LigandBox: D04330
NIKKAJI: J8.076D
